AURKAIP1
Organism: Homo sapiens
Identifier: Q9NWT8
Protein name: Small ribosomal subunit protein bS22, mitochondrial

Regulation collected from pathway and interaction resources:
AURKA (Aurora kinase A) activates AURKAIP1 [HPRD, PhosphoPoint, PhosphoSite, RLIMS-P, SIGNOR, SPIKE, iPTMnet; PMID 12244051, 17957726, 17145710]
ESR1 (Estrogen receptor) regulates transcription of AURKAIP1 [HTRIdb; PMID 18414489]
ETS1 (Protein C-ets-1) regulates transcription of AURKAIP1 [JASPAR, PAZAR, DoRothEA confidence C; PMID 20019798]
MTA3 (Metastasis-associated protein MTA3) induces transcription of AURKAIP1 [IntAct; PMID 26028330]
SMARCA4 (SWI/SNF-related matrix-associated actin-dependent regulator of chromatin subfamily A member 4) regulates transcription of AURKAIP1 [PAZAR; PMID 19505939]
STAT6 (Signal transducer and activator of transcription 6) regulates transcription of AURKAIP1 [PAZAR; PMID 21828071]
Phosphorylation at Ser70 by AURKA [PhosphoSite, RLIMS-P, SIGNOR; PMID 17957726]

Intercellular roles and location: intracellular